MNXR180318: TR_met624_c_m

Reaction: typhasterol [side 1] = typhasterol [side 2]
Mass and charge balanced. Transport between compartments.

The same reaction in each source database:
- ModelSEED rxn33464 (TR_met624_c_m): Typhasterol [inside] = Typhasterol [outside]
